2'-deoxycytidine(in) = 2'-deoxycytidine(out)
Rhea reaction RHEA:75695

Left side:
- 2'-deoxycytidine (inside): CHEBI:15698; formula C9H13N3O4, charge 0; SMILES Nc1ccn([C@H]2C[C@H](O)[C@@H](CO)O2)c(=O)n1
Right side:
- 2'-deoxycytidine (outside): CHEBI:15698; formula C9H13N3O4, charge 0; SMILES Nc1ccn([C@H]2C[C@H](O)[C@@H](CO)O2)c(=O)n1
Reaction SMILES (left to right): NC1=NC(=O)N([C@H]2C[C@H](O)[C@@H](CO)O2)C=C1>>NC1=NC(=O)N([C@H]2C[C@H](O)[C@@H](CO)O2)C=C1
Status: approved, transport across a membrane, chemically balanced.

Enzymes curated in Swiss-Prot (4 proteins, 4 organisms):
- Homo sapiens (Human): SLC29A3, Equilibrative nucleoside transporter 3 (Q9BZD2; experimental; PMID:19164483)
- Bos taurus (Bovine): SLC29A3, Equilibrative nucleoside transporter 3 (A1A4N1; by similarity)
- Mus musculus (Mouse): Slc29a3, Equilibrative nucleoside transporter 3 (Q99P65; by similarity)
- Rattus norvegicus (Rat): Slc29a3, Equilibrative nucleoside transporter 3 (Q80WK7; by similarity)

Literature: PMID:19164483
